Text mining of the figure suggests these Mus musculus genes: pr, ac, Shh

Caption: Disturbances of cell–cell communication routes to maintain the BBB in pathological disorders. Environmental changes due to age, external stimuli or certain neurodegenerative pathologies can alter the BBB over time. A loss of TJ sealing, a disruption of efflux pump activity and an increase in vesicular transport in ECs are therefore observed. Direct damage to ECs implies a deleterious inflammatory stress for the BBB, which will send some stress signals to other components of the NVU via EVs. To some extent, the BBB becomes more permeable to circulating molecules allowing the entry of external compounds and the extravasation of leukocytes into the CNS. The cell–cell communications between ECs and the different components of the NVU are altered. The damage on BP coverage leads to a decrease in the neuroprotective effect of these cells, leading to microhaemorrhages and neurodegenerative diseases. Activated astrocytes will promote endothelial proliferation with overactivation of the SHH signalling pathway, as well as a degradation of the endothelial basement membrane due to MMPs secretion. The direct role of neuron upon a neurodegenerative-dependent stress on the BBB features remains obscure. However, some studies suggest an indirect role based on altered cell–cell communication processes with both astrocytes and BPs leading to a BBB leakage. Abbreviation: AJs: Adherens Junction, BPs: Brain Pericytes, EEATs: Excitatory Amino acid Transporter 2, EV: Extracellular Vesicle, GLUT1: Glucose Transporter 1, Cells, IL1β: Interleukin 1β, IR: Insulin Receptor, JAMs: Junctional Adhesion Molecules, MMP: Matrix MetalloProteinase, PECAM-1: Platelet Endothelial Cell Adhesion Molecule 1, SHH: Sonic HedgeHog, TfR: Transferrin Receptor, TJs: Tight Junctions, TNFα: Tumour Necrosis Factor α VE-cadherin: Vascular Endothelial-cadherin, ZO: Zonula Occludens, γ-GT: γ-GluramylTranspeptidase.
Paper: The Blood–Brain Barrier, an Evolving Concept Based on Technological Advances and Cell–Cell Communications. Camille Menaceur, et al. Cells. 2022 Jan;11(1):133. PMC8750298, F4
Pathway figure: Blood–Brain Barrier, an Evolving Concept Based on Technological Advances and Cell–Cell Communications
